TBXA2R: innate immunity interactions
Curated in InnateDB. Organism: Homo sapiens.

- HIC1 interacts with TBXA2R (physical association; TBXA2R dna). chromatin immunoprecipitation assay, epithelial cell, prostate adenocarcinoma cell line, PMID 24747176
- Phosphorylation of TBXA2R by GRK5 (phosphorylation reaction; GRK5 as enzyme, TBXA2R as enzyme target). protein kinase assay, epithelial cell, embryonic kidney cell line, PMID 11504827
- WT1 interacts with TBXA2R (physical association; TBXA2R dna). chromatin immunoprecipitation assay, epithelial cell, prostate adenocarcinoma cell line, PMID 24747176